# BBS4 centriolar satellite complex

Organism: Homo sapiens
Source: CORUM
Cell line: HEK293T cells
Purification: cosedimentation through density gradient
Reference: PMID 24550735

Subunits (3):
- BBS4 (Bardet-Biedl syndrome 4): BBSome complex member BBS4
- CEP131 (centrosomal protein 131): Centrosomal protein of 131 kDa
- PCM1 (pericentriolar material 1): Pericentriolar material 1 protein

Synonyms: BBS4-PCM1-CEP131 complex; BBS4-PCM1-AZI1 complex
Functions: cilium; centriolar satellite; intraciliary transport; cilium assembly
Disease: Bardet-Biedl syndrome (BBS) is a well-known ciliopathy with mutations reported in 18 different genes. Most of the protein products of the BBS genes localize at or near the primary cilium and the centrosome. Near the centrosome, BBS proteins interact with centriolar satellite proteins, and the BBSome (a complex of seven BBS proteins) is believed to play a role in transporting ciliary membrane proteins.
